MNXR161244: Phospholipid: diacylglycerol acyltransferase (16:1(9Z)/20:5(5Z,8Z,11Z,14Z,17Z)/22:6(4Z,7Z,10Z,13Z,16Z,19Z))

Reaction: 1,2-Diacyl-sn-glycerol(16:1(9Z)/20:5(5Z,8Z,11Z,14Z,17Z)) + Phosphatidylcholine(14:0/22:6(4Z,7Z,10Z,13Z,16Z,19Z)) = 1-14:0-2-lysophosphatidylcholine + Triacylglycerol (16:1(9Z)/20:5(5Z,8Z,11Z,14Z,17Z)/22:6(4Z,7Z,10Z,13Z,16Z,19Z))
Not balanced or not checked.
Compounds:
- 1,2-Diacyl-sn-glycerol(16:1(9Z)/20:5(5Z,8Z,11Z,14Z,17Z)) (MNXM1091529; biggM:12dgr1619Z205n3)
- Phosphatidylcholine(14:0/22:6(4Z,7Z,10Z,13Z,16Z,19Z)) (MNXM1093716; biggM:pc140226n3)
- 1-14:0-2-lysophosphatidylcholine (MNXM1091648; biggM:1agpc140)
- Triacylglycerol (16:1(9Z)/20:5(5Z,8Z,11Z,14Z,17Z)/22:6(4Z,7Z,10Z,13Z,16Z,19Z)) (MNXM1094211; biggM:tag1619Z205n3226n3)

The same reaction in each source database:
- BiGG PLDAGAT_HDE_EPA_DHA_PC_1_c (Phospholipid: diacylglycerol acyltransferase (16:1(9Z)/20:5(5Z,8Z,11Z,14Z,17Z)/22:6(4Z,7Z,10Z,13Z,16Z,19Z))): 1-14:0-2-lysophosphatidylcholine + Triacylglycerol (16:1(9Z)/20:5(5Z,8Z,11Z,14Z,17Z)/22:6(4Z,7Z,10Z,13Z,16Z,19Z)) = 1,2-Diacyl-sn-glycerol(16:1(9Z)/20:5(5Z,8Z,11Z,14Z,17Z)) + Phosphatidylcholine(14:0/22:6(4Z,7Z,10Z,13Z,16Z,19Z))
